MNXR136736: carboxylesterase

Reaction: NPC = SN-38
Not balanced or not checked.
Compounds:
- NPC (MNXM5857; chebi:80552), C28H30N4O6, charge 0, SMILES CCC1=C2CN3C(=O)C4=C(C=C3C2=NC2=CC=C(OC(=O)N3CCC(N)CC3)C=C21)[C@@](O)(CC)C(=O)OC4
- SN-38 (MNXM735019; chebi:8988), C22H20N2O5, charge 0, SMILES CCC1=C2C=C(O)C=CC2=NC2=C1CN1C(=O)C3=C(C=C21)[C@@](O)(CC)C(=O)OC3
EC numbers: 3.1.1.1 (carboxylesterase)

The same reaction in each source database:
- ModelSEED rxn11786: NPC = SN-38
